Pathway figure: Transcriptome analyses shed light on floral organ morphogenesis and bract color formation in Bougainvillea
Paper: Transcriptome analyses shed light on floral organ morphogenesis and bract color formation in Bougainvillea. Wenping Zhang, et al. BMC Plant Biol. 2022;22:97. PMC8895829, F4
Text mining of the figure suggests these Homo sapiens genes: DDC

Caption: The expression analysis of betalain biosynthetic genes at 5 developmental stages of bract (from left to right was bract 0.5, bract 1.0, bract 2.0, bract 2.5, bract 3.5). The color from white to red indicated the expression level from low to high. The schematic diagram of betalain biosynthetic pathway was edited according to KEGG and reported reference[]. “*” steads of spontaneous chemical reaction steps. The yellow borders represent the product of betaxanthin and the red borders represent the product of betacyanin. DODA: 4,5-DOPA-extradiol-dioxygenase; B6GT: Betalain 6-O-glucosyltransferase; B5GT: betanidin 5-O-glucosyltransferase; cDOPA5GT: Cyclo-DOPA 5-O-glucosyltransferase; COMT: Catechol O-methyltransferase; DDC: DOPA decarboxylase
